MNXR186856: reaction in the MetaNetX namespace

Reaction: terpendole E + Reduced flavin + O2 = terpendole F + Flavin + H2O
Not balanced or not checked.

The same reaction in each source database:
- ModelSEED rxn46401: O2 + Reduced flavin + Terpendole E = H2O + H+ + Flavin + terpendole F
